NRGN: pathway-derived functional interactions
Reactome functional interaction network. Organism: Homo sapiens.

NRGN is functionally linked, without direction, to [same complex, same reaction] CALM3.